Possible Homo sapiens genes, matched automatically to the figure's text: EGF, EGFR, SMAD2, SMAD3, MTOR

Caption: A proposed model suggesting that TGF-β increases COX-2 levels and PGE2 secretion in prostate cancer cells and both TGF-β and PGE2 activate PI3K/AKT/mTOR signaling pathway.
Paper: TGF-β Effects on Prostate Cancer Cell Migration and Invasion Are Mediated by PGE2 through Activation of PI3K/AKT/mTOR Pathway. BaoHan T. Vo, et al. Endocrinology. 2013 May;154(5):1768-1779. PMC3628025, F7
Pathway figure: Proposed model suggesting that TGFB increases COX-2 levels and PGE2 secretion in prostate cancer cells and both TGFB and PGE2 activate PI3K/AKT/mTOR signaling pathway
